Disease: Focal segmental glomerulosclerosis
KEGG disease H00626
Category: Urinary system disease

Focal segmental glomerulosclerosis (FSGS) is one of the most common forms of glomerular disorders leading to end stage kidney disease (ESKD). FSGS is defined as a clinicopathologic syndrome manifesting with high-grade proteinuria, associated with lesions of focal and segmental glomerular sclerosis and foot-process effacement. As the disease progresses, a more diffuse and global pattern of sclerosis evolves. FSGS accounts for 7-20 % of idiopathic nephrotic syndrome in children and 40 % in adults. There are two types of FSGS, primary (idiopathic) and secondary forms. The specific cause of primary FSGS has been ill-defined. Secondary FSGS is with recognized etiologic associations, including genetic mutations in podocyte-associated proteins, viruses, and drug toxicities. For the initial treatment of FSGS, corticosteroid and immunosuppressive therapy is recommended.

## Genes
- (FSGS1) ACTN4 (actinin alpha 4)
- (FSGS2) TRPC6 (transient receptor potential cation channel subfamily C member 6)
- (FSGS3) CD2AP (CD2 associated protein)
- (FSGS4) APOL1 (apolipoprotein L1)
- (FSGS5) INF2 (inverted formin 2)
- (FSGS6) MYO1E (myosin IE)
- (FSGS7) PAX2 (paired box 2)
- (FSGS8) ANLN (anillin, actin binding protein)
- (FSGS9) CRB2 (crumbs cell polarity complex component 2)
- (FSGS10) LMX1B (LIM homeobox transcription factor 1 beta)
- (FSGSNEDS) TRIM8 (tripartite motif containing 8)

## Pathways
- IGSF CAM signaling (hsa04517)

## Networks
- IgSF CAM signaling (nt06546)

## Subgroups
- Focal segmental glomerulosclerosis and neurodevelopmental syndrome (FSGSNEDS)

## Classification
- Human diseases in ICD-11 classification > 21 Symptoms, signs or clinical findings, not elsewhere classified > Symptoms, signs or clinical findings of the genitourinary system > Clinical findings in specimens from the urinary system > MF8Y  Other specified clinical findings in specimens from the urinary system
- Pathway-based classification of diseases > Cellular processes > nt06546  IgSF CAM signaling

## Comment
- Congenital nephrotic syndrome (NS, H01657) and focal segmental glomerulosclerosis (FSGS) form a spectrum of podocyte diseases.

## Cross-references
- ICD-11: MF8Y
- MeSH: D005923
- OMIM: 603278 603965 607832 612551 613237 614131 616002 616032 616220 256020 619428

## References
- Lowik MM et al. Molecular genetic analysis of podocyte genes in focal segmental glomerulosclerosis--a review. Eur J Pediatr 168:1291-304 (2009) doi:10.1007/s00431-009-1017-x
- D'Agati VD et al. Pathologic classification of focal segmental glomerulosclerosis: a working proposal. Am J Kidney Dis 43:368-82 (2004) PMID:14750104 [FSGS1]
- Winn MP et al. A mutation in the TRPC6 cation channel causes familial focal segmental glomerulosclerosis. Science 308:1801-4 (2005) PMID:15879175 [FSGS2]
- Lowik MM et al. Focal segmental glomerulosclerosis in a patient homozygous for a CD2AP mutation. Kidney Int 72:1198-203 (2007) PMID:17713465 [FSGS3]
- Genovese G et al. Association of trypanolytic ApoL1 variants with kidney disease in African Americans. Science 329:841-5 (2010) PMID:20647424 [FSGS4]
- Brown EJ et al. Mutations in the formin gene INF2 cause focal segmental glomerulosclerosis. Nat Genet 42:72-6 (2010) PMID:20023659 [FSGS5]
- Mele C et al. MYO1E mutations and childhood familial focal segmental glomerulosclerosis. N Engl J Med 365:295-306 (2011) PMID:21756023 [FSGS6]
- Barua M et al. Mutations in PAX2 associate with adult-onset FSGS. J Am Soc Nephrol 25:1942-53 (2014) PMID:24676634 [FSGS7]
- Gbadegesin RA et al. Mutations in the gene that encodes the F-actin binding protein anillin cause FSGS. J Am Soc Nephrol 25:1991-2002 (2014) PMID:24676636 [FSGS8]
- Ebarasi L et al. Defects of CRB2 cause steroid-resistant nephrotic syndrome. Am J Hum Genet 96:153-61 (2015) PMID:25557779 [FSGS9]
- Boyer O et al. LMX1B mutations cause hereditary FSGS without extrarenal involvement. J Am Soc Nephrol 24:1216-22 (2013) PMID:23687361 [FSGS10]
- McClatchey MA et al. Focal segmental glomerulosclerosis and mild intellectual disability in a patient with a novel de novo truncating TRIM8 mutation. Eur J Med Genet 63:103972 (2020) PMID:32531461 [FSGSNEDS]
